Organism: Mus musculus
Source: TRRUST v2
Content: regulatory links found by sentence-based text mining and checked by hand

Activated targets (16):
- Cdkn1a (cyclin dependent kinase inhibitor 1A): PMID 20068187, 11432830
- Sp7 (Sp7 transcription factor 7): PMID 18297084
- Scgb3a2 (secretoglobin, family 3A, member 2): PMID 22797898
- Rbpj (recombination signal binding protein for immunoglobulin kappa J region): PMID 9374409
- Ccnd1 (cyclin D1): PMID 18297084
- Nrarp (Notch-regulated ankyrin repeat protein): PMID 11783997
- Smarcc1 (SWI/SNF related BAF chromatin remodeling complex subunit C1): PMID 11504912
- Nfkb1 (nuclear factor of kappa light polypeptide gene enhancer in B cells 1, p105): PMID 11591772
- Gata2 (GATA binding protein 2): PMID 11719365, 23267012
- Hes5 (hes family bHLH transcription factor 5): PMID 16365048
- Casp3 (caspase 3): PMID 15068794
- Ccne1 (cyclin E1): PMID 18297084
- Spi1 (Spi-1 proto-oncogene): PMID 12759431
- Hey1 (hairy/enhancer-of-split related with YRPW motif 1): PMID 11741889
- Pax7 (paired box 7): PMID 22493066
- Efnb2 (ephrin B2): PMID 17336907

Repressed targets (3):
- Ctnnb1 (catenin beta 1): PMID 20068187
- Runx2 (runt related transcription factor 2): PMID 18297084
- Tcf3 (transcription factor 3): PMID 9528794

Targets, direction not stated (4):
- Dll4 (delta like canonical Notch ligand 4): PMID 22679110
- Dtx1 (deltex 1, E3 ubiquitin ligase): PMID 18635581
- Hey2 (hairy/enhancer-of-split related with YRPW motif 2): PMID 18545664
- Sox9 (SRY (sex determining region Y)-box 9): PMID 25004243

Transcription factor: Notch1 (notch 1)
